PRPP biosynthesis

Organisms with evidence: Arabidopsis thaliana
Source: PlantCyc 17.0

Identifier: PWY0-662
Pathway class: Sugar Phosphate Biosynthesis
References: PMID 12700258, 11278632, 11604537, 10082968, 15820655

Summary:
General background: Phosphoribosyl-α-1-diphosphate (PRPP) is the starting point for the de novo biosynthesis of purines (see DENOVOPURINE3-PWY, superpathway of purine nucleotides de novo biosynthesis I) and histidine biosynthesis and is the phosphoribosyl donor involved in the biosynthesis and salvage of pyrimidines (see UMP biosynthesis, pyrimidine salvage pathway) and tryptophan biosynthesis. Therefore PRPP synthases catalyzing PRPP are believed to be essential for all free living organisms [PMID 15820655]. PRPP may be synthesized from ribose 5-phosphate by PRPP synthase or, alternately, by the enzymes phosphopentomutase, ribose 1-phosphokinase (putative), and ribose 1,5-bisphosphokinase as shown in E. coli [PMID 12700258]. About the pathway: The PRPP synthases catalyzing the formation of PRPP from ribose 5-phosphate (RPP) can be divided into two classes. Class 1 comprises the 'classical' PRPP synthases requiring inorganic phosphate (Pi) for maximal activity. Class 2 is a recently discovered novel group of PRPP synthases which do not need Pi for activity, exhibit a low specificity for diphosphoryl donors and lack allosteric regulation [PMID 11278632] [PMID 11604537]. The genes encoding four isoforms of 5-phospho-D-ribosyl alpha-1-diphosphate synthase, i.e. PRPP synthases 1 to 4 have been identified in Arabidopsis thaliana and partially characterized. PRPP synthases 1 and 2 belong to the classic class I and reach maximal activity only when provided with Pi whereas PRPP synthases 3 and 4 were independent of Pi for activity [PMID 10082968]. The occurrence of those two classes of PRPP synthases in plants has been discussed as a functional redundancy that may support the PRPP formation over a wide range and more independent of intracellular Pi concentrations.

Steps:
1. D-ribose 5-phosphate + ATP <=> H+ + 5-phospho-α-D-ribose 1-pyrophosphate + AMP (EC 2.7.6.1; PRPPSYN-RXN)
   enzyme: ribose-phosphate diphosphokinase [Arabidopsis thaliana], encoded by AT2G42910; evidence: PMID 10082968. Note: The cDNA (PRS4) encoding phosphoribosyl diphosphate synthase 4 (PRPP synthase 4) was identified and isolated from Arabidopsis thaliana. The molecular function of the enzyme was confirmed by recombinant expression of the protein in E. coli. PRPP synthase 4 activity was independent on the presence of inorganic phosphate (Pi) and converted ribosyl-α-1-diphosphate (RPP) to phosphor ribosyl-alpha-1-diphosphate (PRPP) with a specific activity of 49 nmol/min per mg protein. In comparison the conversion rate was 68 nmol/min per mg protein when Pi was present. The results have prompted the authors to suggest a novel class of PRPP synthases also based on their low sequence similarity and apparent phylogenetic divergence from the bacterial and mammalian PRPP synthases.
   enzyme: ribose-phosphate diphosphokinase [Arabidopsis thaliana], encoded by AT1G10700; evidence: PMID 10082968. Note: The cDNA (PRS3) encoding phosphoribosyl diphosphate synthase 3 (PRPP synthase 3) was identified and isolated from Arabidopsis thaliana. The molecular function of the enzyme was confirmed by recombinant expression of the protein in E. coli. PRPP synthase 3 activity was independent on the presence of inorganic phosphate (Pi) and converted ribosyl-α-1-diphosphate (RPP) to phosphor ribosyl-alpha-1-diphosphate (PRPP) with a specific activity of 760 nmol/min per mg protein. In comparison the conversion rate was 660 nmol/min per mg protein when Pi was present. The results have prompted the authors to suggest a novel class of PRPP synthases also based on their low sequence similarity and apparent phylogenetic divergence from the bacterial and mammalian PRPP synthases.
   enzyme: ribose-phosphate diphosphokinase [Arabidopsis thaliana], encoded by AT1G32380; evidence: PMID 10082968. Note: The cDNA (PRS2) encoding phosphoribosyl diphosphate synthase 2 (PRPP synthase 2) was identified and isolated fromArabidopsis thaliana. The molecular function of the enzyme was confirmed by recombinant expression of the protein in E. coli. PRPP synthase 2 activity was dependent on the presence of inorganic phosphate (Pi) and converted ribosyl-α-1-diphosphate (RPP) to phosphor ribosyl-alpha-1-diphosphate (PRPP) with a specific activity of 130 nmol/min per mg protein.
   enzyme: ribose-phosphate diphosphokinase [Arabidopsis thaliana], encoded by AT2G35390; evidence: PMID 10082968. Note: The cDNA (PRS1) encoding phosphoribosyl diphosphate synthase 1 (PRPP synthase 1) was identified and isolated from Arabidopsis thaliana. The molecular function of the enzyme was confirmed by recombinant expression of the protein in E. coli. PRPP synthase 1 activity was dependent on the presence of inorganic phosphate (Pi) and converted ribosyl-α-1-diphosphate (RPP) to phosphor ribosyl-alpha-1-diphosphate (PRPP) with a specific activity of 470 nmol/min per mg protein.

Genes (4): AT2G42910, AT1G10700, AT1G32380, AT2G35390
